Pathway figure: Signal transduction pathways and activation of the innate immune response
Paper: Human Rhinoviruses. Samantha E. Jacobs, et al. Clin Microbiol Rev. 2013 Jan;26(1):135-162. PMC3553670, Fig 3
Possible Homo sapiens genes, matched automatically to the figure's text: LDLR, ICAM1, TLR2, MYD88, TIRAP, MAL, TLR3, TLR8, TLR7

Caption: Signal transduction pathways and activation of the innate immune response. In the endosome, viral dsRNA and ssRNA are recognized by TLR3 and TLR7/8, respectively. An interaction with TLR3 triggers the upregulation of the pattern recognition receptors (retinoic acid-inducible gene 1 [RIG-1] and melanoma differentiation-associated protein 5 [MDA-5]) (RNA helicases) in the intracellular compartment. RIG-1 and MDA-5 also recognize newly synthesized viral dsRNA and ssRNA in the cytoplasm. RIG-1 and MDA-5 stimulate HRV-induced IFN gene expression as well as the increased production of T cell and neutrophil cytokines, including regulated, normal T cell expressed, and secreted (RANTES); IFN-γ-induced protein 10 (IP-10); IL-8; and epithelial cell-derived neutrophil-activating peptide 78 (ENA78). An interaction with TLR7/8 triggers IFN-β and IFN-γ production and activates the NF-κβ pathway. HRV also interacts with TLR2 on the cell surface to initiate a proinflammatory cytokine response via a MyD88-dependent pathway (, ). LDLR, low-density-lipoprotein receptor; ICAM-1, intercellular adhesion molecule 1; TIRAP, Toll–interleukin-1 receptor (TIR) domain containing adaptor protein; PMNs, polymorphonuclear leukocytes.
